Organism: Burkholderia pseudomallei (strain 1710b)

Member: Anhydro-N-acetylmuramic acid kinase, gene anmK (BURPS1710b_3415), UniProt Q3JNR7, EC 2.7.1.170
  1,6-anhydro-N-acetyl-beta-muramate + ATP + H2O = N-acetyl-D-muramate 6-phosphate + ADP + H(+) [RHEA:24952]
  Function: Catalyzes the specific phosphorylation of 1,6-anhydro-N-acetylmuramic acid (anhMurNAc) with the simultaneous cleavage of the 1,6-anhydro ring, generating MurNAc-6-P. Is required for the utilization of anhMurNAc either imported from the medium or derived from its own cell wall murein, and thus plays a role in cell wall recycling.
  Evidence for the pathway: by sequence model

Pathway: 1,6-anhydro-N-acetylmuramate degradation (amino-sugar metabolism) in Burkholderia pseudomallei (strain 1710b).
